Reaction: Cyanide + 2-Thiophenaldehyde <-> (2S)-Hydroxy-2-(thiophen-2-yl)acetonitrile (SABIO-RK)

Eriobotrya japonica: (R)-mandelonitrile lyase (EC 4.1.2.10), B7VF77. Source: Purification and characterization of a novel (R)-hydroxynitrile lyase from Eriobotrya japonica (Loquat) (PMID 18540101).
  2-Thiophenaldehyde + Cyanide => (2S)-Hydroxy-2-(thiophen-2-yl)acetonitrile; tissue seed; cofactor FAD; rate law Michaelis-Menten; pH 4; Km(2-Thiophenaldehyde) 0.0357 M, kcat 1840 s^-1, concentration(2-Thiophenaldehyde) 0.044 M, concentration(Cyanide) 0.111 M, kcat/Km(2-Thiophenaldehyde) 1.61e+05 M^-1 s^-1